L-lysine biosynthesis via DAP pathway in Mastigocladus laminosus (Fischerella sp.)

Class: Amino-acid biosynthesis

Sub-pathway: (S)-tetrahydrodipicolinate from L-aspartate
Step 4 of 4: 4-hydroxy-tetrahydrodipicolinate reductase, gene dapB, UniProt Q9S3W8, EC 1.17.1.8
  (S)-2,3,4,5-tetrahydrodipicolinate + NAD(+) + H2O = (2S,4S)-4-hydroxy-2,3,4,5-tetrahydrodipicolinate + NADH + H(+) [RHEA:35323]
  (S)-2,3,4,5-tetrahydrodipicolinate + NADP(+) + H2O = (2S,4S)-4-hydroxy-2,3,4,5-tetrahydrodipicolinate + NADPH + H(+) [RHEA:35331]
  Location: Cytoplasm
  Evidence for the pathway: by sequence model
